Causal activity model. Organism: Danio rerio.

1. activity of ddx5 [mutant phenotype: PMID 32873816]
   is causally upstream of or within oocyte maturation [mutant phenotype: PMID 32873816]

Gene products: ddx5

Model: oocyte maturation enabled by ddx5 Drer